Pathway figure: Efferocytosis in health and disease
Paper: Efferocytosis in health and disease. Amanda C. Doran, et al. Nat Rev Immunol. ;20(4):254-267. PMC7667664, Fig. 1 |
Text mining of the figure suggests these Homo sapiens genes: GAS6, LRP1, MERTK, ADGRB1, ELMO1, RAC1, ABCA1, SGK1, PBX1

Caption: Apoptotic cell (AC)-derived cargo can be cytotoxic, and therefore it needs to be released from the efferocyte or metabolized. Metabolic changes resulting from these processes can be used by the efferocyte to optimize further AC uptake and to trigger resolution pathways. Three examples are illustrated here. a | AC-derived free cholesterol can be esterified by acyl-CoA cholesterol acyltransferase (ACAT) into cholesterol esters and sequestered in neutral lipid droplets or effluxed from the cell to prevent its accumulation. Efflux is facilitated by various efferocytosis receptor signalling pathways and sterol pathways that lead to the induction of cholesterol efflux transporters, such as ATP-binding cassette transporter A1 (ABCA1). b | AC-derived fatty acids undergo oxidation in a mitochondria-mediated pathway that promotes upregulation of expression of proresolving IL-10. c | Binding of ACs to efferocyte receptors that recognize phosphatidylserine (PS) leads to the upregulation of glucose transporter 1 (GLUT1; also known as SLC2A1) and serum/glucocorticoid regulated kinase 1 (SGK1), which is required for GLUT1 transport to the plasma membrane. ADGRB1, adhesion G protein-coupled receptor B1; ELMO1, engulfment cell motility 1; GAS6, growth arrest-specific protein 6; LRP1, LDL-related protein 1; LXR, liver X receptor; MERTK, MER proto-oncogene tyrosine kinase; PBX1, pre-B cell leukaemia homeobox 1.
